KCNJ2 (potassium inwardly-rectifying channel, subfamily J, member 2)
Signalling relations curated in SPIKE. Organism: Homo sapiens.

- Interacts with: FLNA (Y2H) [PMID 12923176, 17145710]; AKAP5 (Y2H) [PMID 11287423, 17145710]